Inner membrane transport protein YnfM (ynfM, b1596, UniProt P43531)

Organism: Escherichia coli K-12 MG1655
General function: transmembrane transport

Gene Ontology
Function: integral component of membrane; plasma membrane; transmembrane transport; transporter activity